DERL1: pathway-derived functional interactions
Reactome functional interaction network. Organism: Homo sapiens.

- DERL1 acts on and is acted on by [catalysis, same complex, shared input] RPS27A, UBA52, UBB, UBC, UBE2J2.
- DERL1 is functionally linked, without direction, to [same complex, same reaction] HLA-B.
- DERL1 is functionally linked, without direction, to [same complex, shared input] CFTR, HLA-A.
- DERL1 is functionally linked, without direction, to [same complex] AMFR, ERLEC1, ERLIN1, ERLIN2, NGLY1, OS9, PSMC1, RAD23B, RNF185, RNF5, SEL1L, SELENOS, TMEM129, UBXN1, VCP.